Glycan: (Glc)1 (GlcNAc)2 (Man)8
KEGG glycan G01831

[Properties]
  Mass: 1883.7
  Composition: (Glc)1 (GlcNAc)2 (Man)8
